Pathway: dTDP-L-rhamnose biosynthesis
Organism: Burkholderia thailandensis (strain ATCC 700388 / DSM 13276 / CCUG 48851 / CIP 106301 / E264)

Class: Carbohydrate biosynthesis

Member: dTDP-4-dehydrorhamnose reductase, gene rmlD (BTH_I1472), UniProt Q2SYI1, EC 1.1.1.133
  dTDP-beta-L-rhamnose + NADP(+) = dTDP-4-dehydro-beta-L-rhamnose + NADPH + H(+) [RHEA:21796] PMID:21640586
  Cofactors: Mg(2+)
  Evidence for the pathway: experimental (PMID:21640586)
